Organism: Caenorhabditis elegans

Components:
- ife-3 (Eukaryotic translation initiation factor 4E-3, UniProt O61955)
- mxt-1 (Eukaryotic translation initiation factor 4E-binding protein Mextli homolog, UniProt Q9XW13)

PDB structures: 5aby
Evidence: physical interaction evidence used in manual assertion (ECO:0000353); intact:EBI-343889
References: PMID 26294658

Complex: Eukaryotic translation initiation factor 4E-Mxt complex
Complex Portal accession: CPX-3482

Plays a role in translation initiation. The 4E-BP protein mxt-1 competes with eIF4G/ifg-1 (Q7JMF0) for binding to eIF4E/ife-3 when this protein is bound to the 7-methylguanosine-containing 5-prime cap of messenger RNAs. However, in contrast to other 4E-BPs, formation of this complex appears to promote cap-dependent translation initiation.

Properties: The canonical and non-canonical motifs of mxt-1 adopt an alpha-helical conformation upon binding to the dorsal and lateral surfaces of ife-3, respectively, forming a bipartite binding interface.

Gene Ontology: translation initiation complex (GO:0070992); RNA 7-methylguanosine cap binding (GO:0000340); translational initiation (GO:0006413); translation initiation factor activity (GO:0003743)